Pathway figure: Cardiac Gq Receptors and Calcineurin Activation Are Not Required for the Hypertrophic Response to Mechanical Left Ventricular Pressure Overload
Paper: Cardiac Gq Receptors and Calcineurin Activation Are Not Required for the Hypertrophic Response to Mechanical Left Ventricular Pressure Overload. Ze-Yan Yu, et al. Front Cell Dev Biol. 2021;9:639509. PMC7917224, F8
Candidate Homo sapiens genes, from OCR of the figure and alias matching: HDAC4, GSK3B, GATA4
Candidate Mus musculus genes, from OCR of the figure and alias matching: Hdac4, Gsk3b, Gata4

Caption: Schematic summary of two distinct signaling pathways involved in the induction of cardiac hypertrophy in response to pressure overload: (1) The calcineurin-NFAT pathway is activated by Gq-coupled receptors in response to neurohumoral stimulation, not only by AngII but possibly also by endothelin and by catecholamines (acting on alpha-adrenergic receptors); (2) Mechanical loading, such as transverse aortic constriction (TAC), does not activate the systemic renin-angiotensin system but induces hypertrophy mediated by CaMKII-HDAC4-MEF2 signaling that does not require Gq-coupled receptor activation, but is presumably activated by calcium entry controlled by mechano-sensitive channels. Differences in the mode of intracellular calcium elevation in response to different stimuli (mechanical versus neuro-humoral) may account for the differential activation of calcineurin versus CaMKII, but CaMKII also directly inhibits activation of calcineurin, as indicated by the broken red inhibitory path (see section “Discussion”).
